Nsd1: innate immunity interactions
Curated in InnateDB. Organism: Mus musculus.

Nsd1 interacts with Irf8 (physical association; Nsd1 dna). chromatin immunoprecipitation array, macrophage, ascites, PMID 21731497